aerobic respiration II (cytochrome c) (yeast)

Source: MetaCyc pathway diagram

Identifier: PWY-7279

Processes:
1. NADH + UQ + H+ => UQH2 + NAD+
   catalysed by: YDL085W [mitochondrial inner membrane]; NADH:ubiquinone oxidoreductase (internal) (inhibited by AMP [mitochondrial inner membrane], flavone [mitochondrial inner membrane]); YMR145C [mitochondrial inner membrane]; Ndh [plasma membrane]
2. 2 an oxidized c-type cytochrome [extracellular region] + UQH2 <=> 2 H+ [extracellular region] + 2 a reduced c-type cytochrome [extracellular region] + UQ
   catalysed by: YHR001W-A; ubiquinol-cytochrome c oxidoreductase (at3g16480, cytochrome b, at3g02090, at3g27240, Rieske iron-sulfur subunit) (inhibited by antimycin A [mitochondrial membrane part]); CycB [membrane]
3. UQ + succinate => fumarate + UQH2
   catalysed by: SQR (SdhD, SdhB, SdhC, SdhA) (needs or is activated by a [3Fe-4S] iron-sulfur cluster, ferroheme b, a [4Fe-4S] iron-sulfur cluster, a [2Fe-2S] iron-sulfur cluster, FAD) (inhibited by carboxin, a 2-alkyl-dinitrophenol derivative, malonate, pentachlorophenol, menaquinone-1); SQR (QPS1, succinate dehydrogenase [ubiquinone] iron-sulfur subunit, CybS, succinate dehydrogenase [ubiquinone] flavoprotein subunit); succinate dehydrogenase (inhibited by formate, glyoxylate, malonate, hydrogencarbonate, glycolate, oxaloacetate, chlorosuccinate, acetoacetate, maleate, methylsuccinate); succinate dehydrogenase complex (complex II subunit 3, complex II subunit 5, complex II subunit 4, complex II subunit 1, complex II subunit 2, complex II subunit 8, complex II subunit 7, complex II subunit 6) (needs or is activated by ATP [mitochondrial membrane part], UQH2 [mitochondrial membrane part]) (inhibited by thenoyl trifluoro acetone [mitochondrial membrane part], oxaloacetate [mitochondrial membrane part]); SDH (succinate dehydrogenase iron-sulfur protein subunit, succinate dehydrogenase flavoprotein, succinate dehydrogenase cytochrome b, succinate dehydrogenase membrane anchor subunit)
4. O2 + 8 H+ + 4 a reduced c-type cytochrome [extracellular region] => 2 H2O + 4 an oxidized c-type cytochrome [extracellular region] + 4 H+ [extracellular region]
   catalysed by: cytochrome-c oxidase (complex IV subunit 6a, complex IV subunit 5c, complex IV subunit 2, complex IV subunit 1, complex IV subunit 5b, complex IV subunit 3); cytochrome c oxidase (cytochrome c oxidase subunit VII, cytochrome c oxidase chain VIII, cytochrome c oxidase subunit II, cytochrome c oxidase subunit III, cytochrome c oxidase subunit VI, cytochrome c oxidase subunit I, cytochrome c oxidase chain Va, cytochrome c oxidase subunit IV, cytochrome c oxidase subunit VIIa, cytochrome c oxidase subunit VIb, cytochrome c oxidase subunit VIa)
